# Amoxicillin Drug Metabolism Action Pathway (PW145152)

Organism: Homo sapiens
Category: Drug Action

## Compounds and other labels in the diagram
Amoxicillin